Curated chemical-gene interactions, Comparative Toxicogenomics Database
Organism: Microtus ochrogaster

Interactions in context:
- [the compound results in increased abundance of Firemaster 550] which affects the expression of ANGPTL4 mRNA (PMID 37562579)
- [the compound results in increased abundance of Firemaster 550] which affects the expression of ASCL1 mRNA (PMID 37562579)
- [the compound results in increased abundance of Firemaster 550] which affects the expression of ASCL2 mRNA (PMID 37562579)
- [the compound results in increased abundance of Firemaster 550] which affects the expression of CAT mRNA (PMID 37562579)
- [the compound results in increased abundance of Firemaster 550] which affects the expression of CD36 mRNA (PMID 37562579)
- [the compound results in increased abundance of Firemaster 550] which affects the expression of CHKA mRNA (PMID 37562579)
- [the compound results in increased abundance of Firemaster 550] which affects the expression of CHKB mRNA (PMID 37562579)
- [the compound results in increased abundance of Firemaster 550] which affects the expression of COMT mRNA (PMID 37562579)
- [the compound results in increased abundance of Firemaster 550] which affects the expression of CPT1A mRNA (PMID 37562579)
- [the compound results in increased abundance of Firemaster 550] which affects the expression of CSF1R mRNA (PMID 37562579)
- [the compound results in increased abundance of Firemaster 550] which affects the expression of CXCL12 mRNA (PMID 37562579)
- [the compound results in increased abundance of Firemaster 550] which affects the expression of CYP11A1 mRNA (PMID 37562579)
- [the compound results in increased abundance of Firemaster 550] which affects the expression of DCC mRNA (PMID 37562579)
- [the compound results in increased abundance of Firemaster 550] which affects the expression of EFNB1 mRNA (PMID 37562579)
- [the compound results in increased abundance of Firemaster 550] which affects the expression of EFNB3 mRNA (PMID 37562579)
- [the compound results in increased abundance of Firemaster 550] which affects the expression of EMX2 mRNA (PMID 37562579)
- [the compound results in increased abundance of Firemaster 550] which affects the expression of EPHA5 mRNA (PMID 37562579)
- [the compound results in increased abundance of Firemaster 550] which affects the expression of EPHB1 mRNA (PMID 37562579)
- [the compound results in increased abundance of Firemaster 550] which affects the expression of ERBB4 mRNA (PMID 37562579)
- [the compound results in increased abundance of Firemaster 550] which affects the expression of FABP1 mRNA (PMID 37562579)
- [the compound results in increased abundance of Firemaster 550] which affects the expression of FABP3 mRNA (PMID 37562579)
- [the compound results in increased abundance of Firemaster 550] which affects the expression of GAD1 mRNA (PMID 37562579)
- [the compound results in increased abundance of Firemaster 550] which affects the expression of GLS mRNA (PMID 37562579)
- [the compound results in increased abundance of Firemaster 550] which affects the expression of GPX1 mRNA (PMID 37562579)
- [the compound results in increased abundance of Firemaster 550] which affects the expression of GPX4 mRNA (PMID 37562579)
- [the compound results in increased abundance of Firemaster 550] which affects the expression of GRIN1 mRNA (PMID 37562579)
- [the compound results in increased abundance of Firemaster 550] which affects the expression of HAND1 mRNA (PMID 37562579)
- [the compound results in increased abundance of Firemaster 550] which affects the expression of HSD11B2 mRNA (PMID 37562579)
- [the compound results in increased abundance of Firemaster 550] which affects the expression of HSD17B2 mRNA (PMID 37562579)
- [the compound results in increased abundance of Firemaster 550] which affects the expression of HTR2A mRNA (PMID 37562579)
- [the compound results in increased abundance of Firemaster 550] which affects the expression of IGF2 mRNA (PMID 37562579)
- [the compound results in increased abundance of Firemaster 550] which affects the expression of IL1A mRNA (PMID 37562579)
- [the compound results in increased abundance of Firemaster 550] which affects the expression of KYAT1 mRNA (PMID 37562579)
- [the compound results in increased abundance of Firemaster 550] which affects the expression of LPL mRNA (PMID 37562579)
- [the compound results in increased abundance of Firemaster 550] which affects the expression of MMP2 mRNA (PMID 37562579)
- [the compound results in increased abundance of Firemaster 550] which affects the expression of NEUROG1 mRNA (PMID 37562579)
- [the compound results in increased abundance of Firemaster 550] which affects the expression of NR3C1 mRNA (PMID 37562579)
- [the compound results in increased abundance of Firemaster 550] which affects the expression of NRG1 mRNA (PMID 37562579)
- [the compound results in increased abundance of Firemaster 550] which affects the expression of NRP1 mRNA (PMID 37562579)
- [the compound results in increased abundance of Firemaster 550] which affects the expression of NRXN3 mRNA (PMID 37562579)
- [the compound results in increased abundance of Firemaster 550] which affects the expression of NTN1 mRNA (PMID 37562579)
- [the compound results in increased abundance of Firemaster 550] which affects the expression of NTRK2 mRNA (PMID 37562579)
- [the compound results in increased abundance of Firemaster 550] which affects the expression of PAX6 mRNA (PMID 37562579)
- [the compound results in increased abundance of Firemaster 550] which affects the expression of PTGS2 mRNA (PMID 37562579)
- [the compound results in increased abundance of Firemaster 550] which affects the expression of PTN mRNA (PMID 37562579)
- [the compound results in increased abundance of Firemaster 550] which affects the expression of ROBO1 mRNA (PMID 37562579)
- [the compound results in increased abundance of Firemaster 550] which affects the expression of ROBO2 mRNA (PMID 37562579)
- [the compound results in increased abundance of Firemaster 550] which affects the expression of SEMA3A mRNA (PMID 37562579)
- [the compound results in increased abundance of Firemaster 550] which affects the expression of SHANK3 mRNA (PMID 37562579)
- [the compound results in increased abundance of Firemaster 550] which affects the expression of SLC12A5 mRNA (PMID 37562579)
- [the compound results in increased abundance of Firemaster 550] which affects the expression of SLC1A3 mRNA (PMID 37562579)
- [the compound results in increased abundance of Firemaster 550] which affects the expression of SLC27A4 mRNA (PMID 37562579)
- [the compound results in increased abundance of Firemaster 550] which affects the expression of SLC6A4 mRNA (PMID 37562579)
- [the compound results in increased abundance of Firemaster 550] which affects the expression of SLIT1 mRNA (PMID 37562579)
- [the compound results in increased abundance of Firemaster 550] which affects the expression of SLIT2 mRNA (PMID 37562579)
- [the compound results in increased abundance of Firemaster 550] which affects the expression of SOD1 mRNA (PMID 37562579)
- [the compound results in increased abundance of Firemaster 550] which affects the expression of SOD2 mRNA (PMID 37562579)
- [the compound results in increased abundance of Firemaster 550] which affects the expression of SOX2 mRNA (PMID 37562579)
- [the compound results in increased abundance of Firemaster 550] which affects the expression of THRA mRNA (PMID 37562579)
- [the compound results in increased abundance of Firemaster 550] which affects the expression of TLR4 mRNA (PMID 37562579)
- [the compound results in increased abundance of Firemaster 550] which affects the expression of VHL mRNA (PMID 37562579)

Compound: Flame Retardants (MeSH D005411)
